Reaction: Phenyl alpha-D-glucopyranoside <-> 1,5-Anhydro-D-fructose + Phenol (SABIO-RK)
MetaNetX Reaction: MNXR133618

Gracilariopsis sp.: exo-(1->4)-alpha-D-glucan lyase (EC 4.2.2.13). Source: Detailed dissection of a new mechanism for glycoside cleavage: alpha-1,4-glucan lyase (PMID 14596624).
  - Phenyl alpha-D-glucopyranoside => 1,5-Anhydro-D-fructose + Phenol; rate law Michaelis-Menten; pH 6, 30 °C; pKa 9.99, kcat 0.11 s^-1, Km(Phenyl alpha-D-glucopyranoside) 0.0044 M, concentration(Phenyl alpha-D-glucopyranoside) 0.0013 to 0.013 M, kcat/Km(Phenyl alpha-D-glucopyranoside) 25 M^-1 s^-1